# L3MBTL1 (L3MBTL histone methyl-lysine binding protein 1)

Organism: Homo sapiens
Source: CollecTRI
Content: signed transcription factor to target gene interactions collected from curated and text-mined resources

Repressed targets (1):
- RUNX1 (RUNX family transcription factor 1): ExTRI, NTNU curated, TRRUST; PMID 18474616

Targets with no sign in the literature, counted as activated by default (2):
- CCNE1 (cyclin E1): ExTRI; PMID 20592034
- MYC (MYC proto-oncogene, bHLH transcription factor): TRRUST; PMID 23543057
